Organism: Homo sapiens
Source: PhosphoSitePlus regulatory sites

Modified sites with a known effect (2):
- S147 phosphorylation: REEGRCSsSDDDTDV | function: protein degradation; ubiquitination | process: transcription, induced; signaling pathway regulation | note: necessary for estrogen-mediated GREB1 expression;  ERK1/2 and Akt1/3 signaling pathways | PMID 24488098
- K274 ubiquitylation: NMGLLLDkLAKENQD | function: protein degradation; ubiquitination | process: cell cycle regulation | note: regulation of the G2/M transition | PMID 31101654; 34716429

Protein: PBXIP1 (PBX homeobox interacting protein 1)
Protein type: Cytoskeletal
UniProt: Q96AQ6
